Reactions with no subsystem in an unnamed organism (part 2 of 6)
Subsystem of model_cgr1_July2018 (BioModels MODEL2408030004), a genome-scale metabolic model of an unnamed organism. It holds 780 reactions and 533 genes.

- 2-phospho-4-(cytidine 5'-diphospho)-2-C-methyl-D-erythritol => 2-C-methyl-D-erythritol 2,4-cyclodiphosphate + CMP in the cytosol. 2-C-methyl-D-erythritol 2,4-cyclodiphosphate synthase (EC 4.6.1.12), encoded by AKG07_07830 or AKG07_07830.
- 2-C-methyl-D-erythritol 2,4-cyclodiphosphate + Nicotinamide adenine dinucleotide - reduced => 1-hydroxy-2-methyl-2-(E)-butenyl 4-diphosphate + H2O + Nicotinamide adenine dinucleotide in the cytosol. 2C-methyl-D-erythritol 2,4 cyclodiphosphate dehydratase, encoded by AKG07_02290.
- 1-hydroxy-2-methyl-2-(E)-butenyl 4-diphosphate + H+ + Nicotinamide adenine dinucleotide - reduced => Dimethylallyl diphosphate + H2O + Nicotinamide adenine dinucleotide in the cytosol. 1-hydroxy-2-methyl-2-(E)-butenyl 4-diphosphate reductase (dmpp) (EC 1.17.1.2), encoded by AKG07_00805.
- Dimethylallyl diphosphate + Isopentenyl diphosphate => Geranyl diphosphate + Diphosphate in the cytosol. dimethylallyltranstransferase (EC 2.5.1.1), encoded by AKG07_06195.
- Geranyl diphosphate + Isopentenyl diphosphate => Farnesyl diphosphate + Diphosphate in the cytosol. Geranyltranstransferase (EC 2.5.1.10), encoded by AKG07_00760 or AKG07_06195.
- Farnesyl diphosphate + Isopentenyl diphosphate => Geranylgeranyl diphosphate + Diphosphate in the cytosol. farnesyltranstransferase (EC 2.5.1.29), encoded by AKG07_06195.
- Geranylgeranyl diphosphate + Isopentenyl diphosphate => All trans Pentaprenyl diphosphate + Diphosphate in the cytosol. geranylgeranyltranstransferase (EC 2.5.1.81), encoded by AKG07_08885.
- Isopentenyl diphosphate + All trans Pentaprenyl diphosphate => All trans Hexaprenyl diphosphate + Diphosphate in the cytosol. trans-pentaprenyltranstransferase (EC 2.5.1.-), encoded by AKG07_08885.
- All trans Hexaprenyl diphosphate + Isopentenyl diphosphate => All-trans-Heptaprenyl diphosphate + Diphosphate in the cytosol. trans-hexaprenyltranstransferase (EC 2.5.1.-), encoded by AKG07_08885.
- All-trans-Heptaprenyl diphosphate + Isopentenyl diphosphate => All-trans-Octaprenyl diphosphate + Diphosphate in the cytosol. trans-hexaprenyltranstransferase, encoded by AKG07_08885.
- 2 Geranylgeranyl diphosphate => 2 H+ + phytoene + 2 Diphosphate in the cytosol. Phytoene synthase, encoded by AKG07_07600.
- 4 Flavin adenine dinucleotide oxidized + phytoene => 4 Flavin adenine dinucleotide reduced + lycopene in the cytosol. phytoene desaturase, encoded by AKG07_07605.
- lycopene => gamma-carotene in the cytosol. Lycopene cyclase (EC 5.5.1.19), encoded by AKG07_07610 and AKG07_07615.
- gamma-carotene => beta-carotene in the cytosol. Gamma carotene bcyclase (EC 5.5.1.19), encoded by AKG07_07610 and AKG07_07615.
- Farnesyl diphosphate + 8 Isopentenyl diphosphate => 8 Diphosphate + Undecaprenyl diphosphate in the cytosol. Undecaprenyl diphosphate synthase (EC 2.5.1, 2.5.1.31, 2.5.1.), encoded by AKG07_05380.
- H2O + Undecaprenyl diphosphate => H+ + Phosphate + Undecaprenyl phosphate in the cytosol. Undecaprenyl-diphosphatase, encoded by AKG07_03710 or AKG07_03710.
- Undecaprenyl phosphate + UDP-N-acetylmuramoyl-L-alanyl-D-glutamyl-meso-2,6-diaminopimeloyl-D-alanyl-D-alanine => Undecaprenyl-diphospho-N-acetylmuramoyl-L-alanyl-D-glutamyl-meso-2,6-diaminopimeloyl-D-alanyl-D-alanine + UMP in the cytosol. Phospho-N-acetylmuramoyl-pentapeptide-transferase (meso-2,6-diaminopimelate) (EC 2.7.8.13), encoded by AKG07_06160 or AKG07_06160.
- UDP-N-acetyl-D-glucosamine + Undecaprenyl-diphospho-N-acetylmuramoyl-L-alanyl-D-glutamyl-meso-2,6-diaminopimeloyl-D-alanyl-D-alanine => H+ + Undecaprenyl-diphospho-N-acetylmuramoyl-(N-acetylglucosamine)-L-ala-D-glu-meso-2,6-diaminopimeloyl-D-ala-D-ala + UDP in the cytosol. UDP-N-acetylglucosamine-N-acetylmuramyl-(pentapeptide)pyrophosphoryl-undecaprenol N-acetylglucosamine transferase (EC 2.4.1.227), encoded by AKG07_06145 or AKG07_06145.
- 2 Undecaprenyl-diphospho-N-acetylmuramoyl-(N-acetylglucosamine)-L-ala-D-glu-meso-2,6-diaminopimeloyl-D-ala-D-ala => 2 H+ + Two linked disacharide pentapeptide murein units (uncrosslinked, middle of chain) + 2 Undecaprenyl diphosphate in the cytosol. murein polymerizing transglycosylase, encoded by AKG07_12805 and AKG07_12595.
- Two linked disacharide pentapeptide murein units (uncrosslinked, middle of chain) => D-Alanine + Two disacharide linked murein units, pentapeptide crosslinked tetrapeptide (A2pm->D-ala) (middle of chain) in the cytosol. murein crosslinking transpeptidase 1A:(A2pm->D-ala), encoded by AKG07_06170 or AKG07_12805.
- 2 D-Alanine + ATP <=> ADP + D-Alanyl-D-alanine + H+ + Phosphate in the cytosol. D-alanine-D-alanine ligase (reversible) (EC 6.3.2.4), encoded by AKG07_02970 or AKG07_02970.
- D-Alanyl-D-alanine + H2O => 2 D-Alanine in the cytosol. D-alanine-D-alanine dipeptidase (EC 3.4.13.22), encoded by AKG07_09710.
- L-Alanine <=> D-Alanine in the cytosol. Alanine racemase (EC 5.1.1.1), encoded by AKG07_16925 or AKG07_16925.
- D-Alanine + Pyridoxal 5'-phosphate => Pyridoxamine 5'-phosphate + Pyruvate in the cytosol. D-alanine transaminase, encoded by AKG07_00070 or AKG07_09065.
- H2O + O2 + Pyridoxamine 5'-phosphate => Hydrogen peroxide + Ammonium + Pyridoxal 5'-phosphate in the cytosol. Pyridoxamine 5'-phosphate oxidase (EC 1.4.3.5), encoded by AKG07_05175 or AKG07_05175.
- L-Alanine + Pyridoxal 5'-phosphate => Pyridoxamine 5'-phosphate + Pyruvate in the cytosol. alanine transaminase, encoded by AKG07_00070 or AKG07_09065.
- H+ + 2 Pyruvate => (S)-2-Acetolactate + CO2 in the cytosol. Acetolactate synthase (EC 2.2.1.6), encoded by (AKG07_02775 and AKG07_02780) or (AKG07_02780 and AKG07_02775).
- (S)-2-Acetolactate + H+ + Nicotinamide adenine dinucleotide phosphate - reduced => (R)-2,3-Dihydroxy-3-methylbutanoate + Nicotinamide adenine dinucleotide phosphate in the cytosol. Acetohydroxy acid isomeroreductase, encoded by AKG07_02785 or AKG07_02785.
- (R)-2,3-Dihydroxy-3-methylbutanoate => 3-Methyl-2-oxobutanoate + H2O in the cytosol. Dihydroxy-acid dehydratase (2,3-dihydroxy-3-methylbutanoate) (EC 4.2.1.9), encoded by AKG07_02770 or AKG07_02770.
- 3-Methyl-2-oxobutanoate + Acetyl-CoA + H2O => 3-Carboxy-3-hydroxy-4-methylpentanoate + Coenzyme A + H+ in the cytosol. 2-isopropylmalate synthase (EC 2.3.3.13), encoded by AKG07_05395 or AKG07_05395.
- 2-Isopropylmaleate + H2O <=> 3-Carboxy-3-hydroxy-4-methylpentanoate in the cytosol. 2-isopropylmalate hydratase (EC 4.2.1.33), encoded by (AKG07_02950 and AKG07_02945) or (AKG07_02945 and AKG07_02950).
- 3-Methyl-2-oxobutanoate + H2O + 5,10-Methylenetetrahydrofolate => 2-Dehydropantoate + 5,6,7,8-Tetrahydrofolate in the cytosol. 3-methyl-2-oxobutanoate hydroxymethyltransferase (EC 2.1.2.11), encoded by AKG07_13835 or AKG07_13835.
- 2-Dehydropantoate + H+ + Nicotinamide adenine dinucleotide phosphate - reduced => Nicotinamide adenine dinucleotide phosphate + (R)-Pantoate in the cytosol. 2-dehydropantoate 2-reductase (EC 1.1.1.169), no gene assigned.
- Beta-Alanine + ATP + (R)-Pantoate => AMP + H+ + (R)-Pantothenate + Diphosphate in the cytosol. Pantothenate synthase (EC 6.3.2.1), encoded by AKG07_13830 or AKG07_13830.
- ATP + (R)-Pantothenate => D-4'-Phosphopantothenate + ADP + H+ in the cytosol. Pantothenate kinase (EC 2.7.1.33), encoded by AKG07_16910 or AKG07_16910.
- D-4'-Phosphopantothenate + CTP + L-Cysteine => N-((R)-4-Phosphopantothenoyl)-L-cysteine + CDP + H+ + Phosphate in the cytosol. Phosphopantothenate-cysteine ligase (EC 6.3.2.5), encoded by AKG07_11345.
- N-((R)-4-Phosphopantothenoyl)-L-cysteine + H+ => CO2 + Pantetheine 4'-phosphate in the cytosol. Phosphopantothenoylcysteine decarboxylase (EC 4.1.1.36), encoded by AKG07_11345 or AKG07_11345.
- ATP + H+ + Pantetheine 4'-phosphate => Dephospho-CoA + Diphosphate in the cytosol. Pantetheine-phosphate adenylyltransferase (EC 2.7.7.3), encoded by AKG07_02995 or AKG07_02995.
- ATP + Dephospho-CoA => ADP + Coenzyme A + H+ in the cytosol. Dephospho-CoA kinase (EC 2.7.1.24), encoded by AKG07_05940 or AKG07_05940.
- ATP + CMP <=> ADP + CDP in the cytosol. Cytidylate kinase (CMP) (EC 2.7.4.14, 2.7.4.25), encoded by AKG07_06395 or AKG07_06395.
- ATP + CDP <=> ADP + CTP in the cytosol. Nucleoside-diphosphate kinase (ATP:CDP) (EC 2.7.4.6), encoded by AKG07_05650 or AKG07_05650.
- CTP + H+ + 1,2-dihexadecanoyl-sn-glycerol 3-phosphate => CDP-1,2-dihexadecanoylglycerol + Diphosphate in the cytosol. CDP-diacylglycerol synthetase (n-C16:0) (EC 2.7.7.41), encoded by AKG07_03350 or AKG07_03350.
- CDP-1,2-dihexadecanoylglycerol + L-Serine => CMP + H+ + Phosphatidylserine (dihexadecanoyl, n-C16:0) in the cytosol. Phosphatidylserine syntase (n-C16:0) (EC 2.7.8.8), no gene assigned.
- H+ + Phosphatidylserine (dihexadecanoyl, n-C16:0) => CO2 + Phosphatidylethanolamine (dihexadecanoyl, n-C16:0) in the cytosol. Phosphatidylserine decarboxylase (n-C16:0) (EC 4.1.1.65), no gene assigned.
- CTP + H+ + 1,2-dihexadec-9-enoyl-sn-glycerol 3-phosphate => CDP-1,2-dihexadec-9-enoylglycerol + Diphosphate in the cytosol. CDP-diacylglycerol synthetase (n-C16:1) (EC 2.7.7.41), encoded by AKG07_03350.
- CDP-1,2-dihexadec-9-enoylglycerol + L-Serine => CMP + H+ + Phosphatidylserine (dihexadec-9-enoyl, n-C16:1) in the cytosol. Phosphatidylserine syntase (n-C16:1) (EC 2.7.8.8), no gene assigned.
- H+ + Phosphatidylserine (dihexadec-9-enoyl, n-C16:1) => CO2 + Phosphatidylethanolamine (dihexadec-9enoyl, n-C16:1) in the cytosol. Phosphatidylserine decarboxylase (n-C16:1) (EC 4.1.1.65), no gene assigned.
- CTP + H2O + H+ => Ammonium + UTP in the cytosol. DCTP deaminase (EC 3.5.4.13), encoded by AKG07_11625 or AKG07_11625.
- ATP + Ammonium + UTP => ADP + CTP + 2 H+ + Phosphate in the cytosol. CTP synthase  NH3 (EC 6.3.4.2), encoded by AKG07_06435 or AKG07_06435.
- 4-Amino-5-hydroxymethyl-2-methylpyrimidine + CTP => 4-Amino-2-methyl-5-phosphomethylpyrimidine + CDP + H+ in the cytosol. Hydroxymethylpyrimidine kinase (CTP), encoded by AKG07_06545 or AKG07_06545.
- CDP + Reduced thioredoxin => DCDP + H2O + Oxidized thioredoxin in the cytosol. Ribonucleoside-diphosphate reductase (CDP) (EC 1.17.4.1), encoded by (AKG07_10350 and AKG07_10360 and AKG07_14325) or (AKG07_10350 and AKG07_10360 and AKG07_12605) or (AKG07_10350 and AKG07_10360 and AKG07_03380) or (AKG07_10350 and AKG07_10360).
- ATP + DCMP <=> ADP + DCDP in the cytosol. Cytidylate kinase (dCMP) (EC 2.7.4.13, 2.7.4.14, 2.7.4.25), encoded by AKG07_06395 or AKG07_06395.
- ATP + DCDP <=> ADP + DCTP in the cytosol. Nucleoside-diphosphate kinase (ATP:dCDP) (EC 2.7.4.6), encoded by AKG07_05650 or AKG07_05650.
- DCTP + H2O + H+ => DUTP + Ammonium in the cytosol. DCTP deaminase (EC 3.5.4.13), encoded by AKG07_11625 or AKG07_11625.
- DUTP + H2O => DUMP + H+ + Diphosphate in the cytosol. DUTP diphosphatase (EC 3.6.1.-, 3.6.1.23, 3.6.1.9), encoded by AKG07_04400 or AKG07_04400.
- DUMP + 5,10-Methylenetetrahydrofolate => 7,8-Dihydrofolate + DTMP in the cytosol. Thymidylate synthase (EC 2.1.1.45), encoded by AKG07_02570.
- ATP + DTMP <=> ADP + DTDP in the cytosol. DTMP kinase (EC 2.7.4.12, 2.7.4.13, 2.7.4.9), encoded by AKG07_08000.
- ATP + DTDP <=> ADP + DTTP in the cytosol. Nucleoside-diphosphate kinase (ATP:dTDP) (EC 2.7.4.6), encoded by AKG07_05650 or AKG07_05650.
- DTTP + D-Glucose 1-phosphate + H+ => DTDPglucose + Diphosphate in the cytosol. Glucose-1-phosphate thymidylyltransferase (EC 2.7.7.24), encoded by AKG07_01425.
- DTDPglucose => DTDP-4-dehydro-6-deoxy-D-glucose + H2O in the cytosol. DTDPglucose 4,6-dehydratase (EC 4.2.1.46), encoded by AKG07_01430 or (AKG07_01430 or AKG07_15750 or AKG07_10665).
- DTDP-4-dehydro-6-deoxy-D-glucose => DTDP-4-dehydro-6-deoxy-L-mannose in the cytosol. DTDP-4-dehydrorhamnose 3,5-epimerase (EC 5.1.3.13), encoded by AKG07_01435.
- DTDP-4-dehydro-6-deoxy-L-mannose + H+ + Nicotinamide adenine dinucleotide phosphate - reduced => DTDP-L-rhamnose + Nicotinamide adenine dinucleotide phosphate in the cytosol. DTDP-4-dehydrorhamnose reductase (EC 1.1.1.133), encoded by AKG07_01435.
- DTTP + H2O => DTMP + H+ + Diphosphate in the cytosol. Nucleoside triphosphate pyrophosphorylase (dttp) (EC 3.6.1.19, 3.6.1.9), encoded by AKG07_00610.
- ATP + DUDP <=> ADP + DUTP in the cytosol. Nucleoside-diphosphate kinase (ATP:dUDP) (EC 2.7.4.6), encoded by AKG07_05650 or AKG07_05650.
- DCTP + H2O => DCMP + H+ + Diphosphate in the cytosol. Nucleoside triphosphate pyrophosphorylase (dctp) (EC 3.6.1.12, 3.6.1.65, 3.6.1.9), encoded by AKG07_00610.
- ADP + Reduced thioredoxin <=> DADP + H2O + Oxidized thioredoxin in the cytosol. ribonucleoside-diphosphate reductase (ADP) (EC 1.17.4.1), encoded by (AKG07_10350 and AKG07_10360 and AKG07_14325) or (AKG07_10350 and AKG07_10360 and AKG07_12605) or (AKG07_10350 and AKG07_10360 and AKG07_03380).
- ATP + DAMP <=> ADP + DADP in the cytosol. deoxyadenylate kinase (EC 2.7.4.11, 2.7.4.13, 2.7.4.3), encoded by AKG07_08505.
- DATP + GMP <=> DADP + GDP in the cytosol. guanylate kinase (GMP:dATP, irreversible) (EC 2.7.4.8), encoded by AKG07_04005.
- ATP + DADP <=> ADP + DATP in the cytosol. Nucleoside-diphosphate kinase (ATP:dADP) (EC 2.7.4.6), encoded by AKG07_05650 or AKG07_05650.
- DATP + H2O => DAMP + H+ + Diphosphate in the cytosol. Nucleoside triphosphate pyrophosphorylase (datp) (EC 3.6.1.19, 3.6.1.9), encoded by AKG07_00610.
- H+ + Nicotinamide adenine dinucleotide phosphate - reduced + Oxidized thioredoxin => Nicotinamide adenine dinucleotide phosphate + Reduced thioredoxin in the cytosol. Thioredoxin reductase (NADPH) (EC 1.6.4.5, 1.8.1.9), encoded by AKG07_12600 or (AKG07_12600 and AKG07_14325) or (AKG07_12600 and AKG07_12605) or (AKG07_12600 and AKG07_03380) or (AKG07_12600 and AKG07_14325) or (AKG07_12600 and AKG07_12605) or (AKG07_12600 and AKG07_03380) or (AKG07_04995 and AKG07_14325) or (AKG07_04995 and AKG07_12605) or (AKG07_04995 and AKG07_03380).
- L-Methionine Sulfoxide + Reduced thioredoxin => H2O + L-Methionine + Oxidized thioredoxin in the cytosol. L-methionine-S-oxide reductase (EC 1.8.4.13, 1.8.4.14), encoded by (AKG07_12270 and AKG07_14325) or (AKG07_12270 and AKG07_12605) or (AKG07_12270 and AKG07_03380) or AKG07_12270.
- ATP + H2O + L-Methionine => S-Adenosyl-L-methionine + Phosphate + Diphosphate in the cytosol. Methionine adenosyltransferase (EC 2.5.1.6), encoded by AKG07_03995 or AKG07_03995.
- S-Adenosyl-L-methionine + L-Homocysteine => S-Adenosyl-L-homocysteine + H+ + L-Methionine in the cytosol. Homocysteine S-methyltransferase (EC 2.1.1, 2.1.1.10), encoded by AKG07_11095.
- Hydrogen peroxide + L-Methionine <=> H2O + L-Methionine Sulfoxide in the cytosol. Methionine oxidation (spontaneous), no gene assigned.
- ATP + L-Methionine + TRNA(Met) => AMP + L-Methionyl-tRNA (Met) + Diphosphate in the cytosol. Methionyl-tRNA synthetase (EC 6.1.1.10), encoded by AKG07_07210.
- 10-Formyltetrahydrofolate + L-Methionyl-tRNA (Met) => N-Formylmethionyl-tRNA + H+ + 5,6,7,8-Tetrahydrofolate in the cytosol. Methionyl-tRNA formyltransferase (EC 2.1.2.9), encoded by AKG07_03985 or AKG07_03985.
- S Aminomethyldihydrolipoylprotein + 5,6,7,8-Tetrahydrofolate => Dihydrolipolprotein + 5,10-Methylenetetrahydrofolate + Ammonium in the cytosol. Glycine cleavage complex (EC 2.1.2.10), encoded by AKG07_01010.
- Dihydrolipolprotein + Nicotinamide adenine dinucleotide => H+ + Lipoylprotein + Nicotinamide adenine dinucleotide - reduced in the cytosol. Glycine-cleavage complex (EC 1.8.1.4), encoded by AKG07_06875 and AKG07_13210.
- Glycine + H+ + Lipoylprotein => S Aminomethyldihydrolipoylprotein + CO2 in the cytosol. Glycine-cleavage complex (EC 1.4.4.2), encoded by AKG07_01020.
- L-Serine + 5,6,7,8-Tetrahydrofolate <=> Glycine + H2O + 5,10-Methylenetetrahydrofolate in the cytosol. Glycine hydroxymethyltransferase, reversible (EC 2.1.2.1), encoded by AKG07_00070 or AKG07_00070.
- Glycine + Nicotinamide adenine dinucleotide + 5,6,7,8-Tetrahydrofolate => CO2 + 5,10-Methylenetetrahydrofolate + Nicotinamide adenine dinucleotide - reduced + Ammonium in the cytosol. Glycine Cleavage System (EC 1.4.4.2, 1.8.1.4, 2.1.2.10), encoded by AKG07_01015 or (AKG07_01015 and AKG07_01020 and AKG07_01010 and (AKG07_13210 or AKG07_04475 or AKG07_06875)).
- 5,10-Methylenetetrahydrofolate + Nicotinamide adenine dinucleotide phosphate <=> 5,10-Methenyltetrahydrofolate + Nicotinamide adenine dinucleotide phosphate - reduced in the cytosol. Methylenetetrahydrofolate dehydrogenase (NADP) (EC 1.5.1.5), encoded by AKG07_00075 or AKG07_00075.
- 5-Formyltetrahydrofolate + H+ <=> H2O + 5,10-Methenyltetrahydrofolate in the cytosol. Aminomethyltransferase (EC 2.1.2.10), encoded by AKG07_07530 or AKG07_01010.
- H2O + 5,10-Methenyltetrahydrofolate <=> 10-Formyltetrahydrofolate + H+ in the cytosol. Methenyltetrahydrofolate cyclohydrolase (EC 1.5.1.15, 3.5.4.9), encoded by AKG07_00075 or AKG07_00075.
- 10-Formyltetrahydrofolate + H2O => Formate + H+ + 5,6,7,8-Tetrahydrofolate in the cytosol. Formyltetrahydrofolate deformylase (EC 3.5.1.10), encoded by AKG07_09130 or AKG07_09130.
- Formate + Nicotinamide adenine dinucleotide => CO2 + Nicotinamide adenine dinucleotide - reduced in the cytosol. Formate dehydrogenase (EC 1.2.1.2), encoded by AKG07_12945 and AKG07_12950.
- ATP + L-Glutamate + 5,6,7,8-Tetrahydrofolate <=> ADP + H+ + Phosphate + Tetrahydrofolyl Glu 2 in the cytosol. TetrahydrofolateL glutamate gamma ligase  ADP forming (EC 6.3.2.17), encoded by AKG07_05660.
- 5,10-Methylenetetrahydrofolate + Nicotinamide adenine dinucleotide <=> 5,10-Methenyltetrahydrofolate + Nicotinamide adenine dinucleotide - reduced in the cytosol. Methylenetetrahydrofolate dehydrogenase  NAD (EC 1.5.1.15), encoded by AKG07_00075.
- H2O + 5,10-Methenyltetrahydrofolate => 5-Formyltetrahydrofolate + H+ in the cytosol. Tetrahydrofolate aminomethyltransferase (EC 2.1.2.10), encoded by AKG07_00070.
- 2 H+ + 5,10-Methylenetetrahydrofolate + Nicotinamide adenine dinucleotide - reduced => 5-Methyltetrahydrofolate + Nicotinamide adenine dinucleotide in the cytosol. 5,10-methylenetetrahydrofolate reductase (NADH) (EC 1.5.1.20), encoded by AKG07_00075.
- 5-Methyltetrahydrofolate + L-Homocysteine => H+ + L-Methionine + 5,6,7,8-Tetrahydrofolate in the cytosol. Methionine synthase (EC 2.1.1.13), no gene assigned.
- ATP + Glycine + TRNA(Gly) => AMP + Glycyl-tRNA(Gly) + Diphosphate in the cytosol. Glycyl-tRNA synthetase (EC 6.1.1.14), encoded by AKG07_11160.
- ATP + Glycine + 5-Phospho-beta-D-ribosylamine <=> ADP + N1-(5-Phospho-D-ribosyl)glycinamide + H+ + Phosphate in the cytosol. Phosphoribosylglycinamide synthase (EC 6.3.4.13), encoded by AKG07_14995 or AKG07_14995.
- [4Fe-4S] iron-sulfur cluster + 2 S-Adenosyl-L-methionine + H+ + Nicotinamide adenine dinucleotide + Octanoate (protein bound) => [2Fe-2S] iron-sulfur cluster + 2 5'-Deoxyadenosine + 2 Fe2+ + Lipoate (protein bound) + 2 L-Methionine + Nicotinamide adenine dinucleotide - reduced in the cytosol. Lipoate synthase, encoded by AKG07_03060.
- ATP + Flavin adenine dinucleotide reduced + 2 Fe2+ + H2O + SufBCD scaffold complex + 2 SufSE with bound sulfur => ADP + Flavin adenine dinucleotide oxidized + 7 H+ + Phosphate + SufBCD with bound [2Fe-2S] cluster + 2 SufSE sulfur acceptor complex in the cytosol. SUF [2Fe-2S] Synthesis, encoded by AKG07_05255 and AKG07_05240 and AKG07_05250 and AKG07_15990.
- ATP + Flavin adenine dinucleotide reduced + 2 Fe2+ + H2O + SufBCD with bound [2Fe-2S] cluster + 2 SufSE with bound sulfur => ADP + Flavin adenine dinucleotide oxidized + 7 H+ + Phosphate + SufBCD with two bound [2Fe-2S] clusters + 2 SufSE sulfur acceptor complex in the cytosol. SUF [2Fe-2S] Synthesis II, encoded by AKG07_05255 and AKG07_05240 and AKG07_05250 and AKG07_15990.
- Flavin adenine dinucleotide reduced + 2 H+ + SufBCD with two bound [2Fe-2S] clusters => Flavin adenine dinucleotide oxidized + SufBCD with bound [4Fe-4S] cluster in the cytosol. SUF [4Fe-4S] Reduction, encoded by AKG07_05255 and AKG07_05240 and AKG07_05250.
- 4 H+ + SufBCD with bound [4Fe-4S] cluster => [4Fe-4S] iron-sulfur cluster + SufBCD scaffold complex in the cytosol. SUF [4Fe-4S] Transfer, encoded by AKG07_05255 and AKG07_05240 and AKG07_05250.
- [2Fe-1S] desulfurated iron-sulfur cluster + ATP + H2O + SufBCD scaffold complex + SufSE with bound sulfur => ADP + 5 H+ + Phosphate + SufBCD with bound [2Fe-2S] cluster + SufSE sulfur acceptor complex in the cytosol. SUF [2Fe-2S] regeneration, encoded by AKG07_05255 and AKG07_05240 and AKG07_05250 and AKG07_15990.
- 4 H+ + SufBCD with bound [2Fe-2S] cluster => [2Fe-2S] iron-sulfur cluster + SufBCD scaffold complex in the cytosol. SUF [2Fe-2S] Transfer, encoded by AKG07_05255 and AKG07_05240 and AKG07_05250.
- L-Cysteine + SufSE sulfur acceptor complex => L-Alanine + SufSE with bound sulfur in the cytosol. SUF Cysteine desulfuration, encoded by AKG07_15990.
- L-Alanine + H2O + Nicotinamide adenine dinucleotide => H+ + Nicotinamide adenine dinucleotide - reduced + Ammonium + Pyruvate in the cytosol. L-alanine dehydrogenase (EC 1.4.1.1), encoded by AKG07_08425 or AKG07_08425.
- L-Aspartate 4-semialdehyde + Pyruvate => 2,3-Dihydrodipicolinate + 2 H2O + H+ in the cytosol. Dihydrodipicolinate synthase, encoded by AKG07_02590 or AKG07_02590.
- 2,3-Dihydrodipicolinate + H+ + Nicotinamide adenine dinucleotide phosphate - reduced => Nicotinamide adenine dinucleotide phosphate + 2,3,4,5-Tetrahydrodipicolinate in the cytosol. Dihydrodipicolinate reductase (NADPH) (EC 1.3.1.26), encoded by AKG07_02545 or AKG07_02545.
- H2O + Succinyl-CoA + 2,3,4,5-Tetrahydrodipicolinate => Coenzyme A + N-Succinyl-2-L-amino-6-oxoheptanedioate in the cytosol. Tetrahydrodipicolinate succinylase (EC 2.3.1.117), encoded by AKG07_01120 or AKG07_01120.
- 2-Oxoglutarate + N-Succinyl-LL-2,6-diaminoheptanedioate <=> L-Glutamate + N-Succinyl-2-L-amino-6-oxoheptanedioate in the cytosol. Succinyldiaminopimelate transaminase (EC 2.6.1.17), encoded by AKG07_01290 or AKG07_06525.
- L-Glutamate + 3-(Imidazol-4-yl)-2-oxopropyl phosphate => 2-Oxoglutarate + L-Histidinol phosphate in the cytosol. Histidinol-phosphate transaminase (EC 2.6.1.9), encoded by (AKG07_12075 or AKG07_06660) or (AKG07_06660 or AKG07_12075).
- 4-Aminobutanoate + 2-Oxoglutarate => L-Glutamate + Succinic semialdehyde in the cytosol. 4-aminobutyrate transaminase (EC 2.6.1.19), encoded by AKG07_08375 or AKG07_08375.
- 2-Oxoglutarate + L-Leucine <=> 4-Methyl-2-oxopentanoate + L-Glutamate in the cytosol. Leucine transaminase (EC 2.6.1.42, 2.6.1.6, 2.6.1.67), encoded by (AKG07_07925 or AKG07_02825) or AKG07_02825.
- L-Glutamate + 2-Oxo-3-hydroxy-4-phosphobutanoate <=> 2-Oxoglutarate + O-Phospho-4-hydroxy-L-threonine in the cytosol. O-Phospho-4-hydroxy-L-threonine:2-oxoglutarate aminotransferase (EC 2.6.1.52), encoded by AKG07_07650 or AKG07_07650.
- 2-Oxoglutarate + Coenzyme A + Nicotinamide adenine dinucleotide => CO2 + Nicotinamide adenine dinucleotide - reduced + Succinyl-CoA in the cytosol. 2-Oxogluterate dehydrogenase (EC 1.2.1.52, 1.2.4.2, 1.8.1.4), encoded by (AKG07_01715 and AKG07_04480 and AKG07_13210) or (AKG07_01715 and AKG07_04480 and AKG07_04475) or (AKG07_01715 and AKG07_04480 and AKG07_06875).
- ATP + Coenzyme A + Succinate <=> ADP + Phosphate + Succinyl-CoA in the cytosol. Succinyl-CoA synthetase (ADP-forming) (EC 6.2.1.5), encoded by (AKG07_17255 and AKG07_17260) or (AKG07_17255 and AKG07_17260).
- 2-Oxoglutarate + L-Glutamine + H+ + Nicotinamide adenine dinucleotide - reduced => 2 L-Glutamate + Nicotinamide adenine dinucleotide in the cytosol. glutamate synthase (NADH2) (EC 1.4.1.14), encoded by AKG07_03915.
- 2-Oxoglutarate + L-Phenylalanine <=> L-Glutamate + Phenylpyruvate in the cytosol. phenylalanine transaminase (EC 2.6.1.1, 2.6.1.5, 2.6.1.57), encoded by AKG07_06660 or AKG07_01290 or AKG07_08430 or AKG07_12075.
- 3-Phosphohydroxypyruvate + L-Glutamate => 2-Oxoglutarate + O-Phospho-L-serine in the cytosol. Phosphoserine transaminase (EC 2.6.1.52), encoded by AKG07_07650 or AKG07_07650.
- 2-Oxoglutarate + L-Glutamine + H+ + Nicotinamide adenine dinucleotide phosphate - reduced => 2 L-Glutamate + Nicotinamide adenine dinucleotide phosphate in the cytosol. Glutamate synthase (NADPH) (EC 1.4.1.13), encoded by AKG07_03920 and AKG07_03915.
- 2-Oxoglutarate + L-Tyrosine <=> 3-(4-Hydroxyphenyl)pyruvate + L-Glutamate in the cytosol. tyrosine transaminase (EC 2.6.1.1, 2.6.1.5, 2.6.1.57), encoded by AKG07_06660 or AKG07_01290 or AKG07_08430 or AKG07_12075.
- 2-Oxoglutarate + L-Valine <=> 3-Methyl-2-oxobutanoate + L-Glutamate in the cytosol. Valine transaminase (EC 2.6.1.42, 2.6.1.6), encoded by AKG07_02825 or (AKG07_07925 or AKG07_02825).
- 3-Methyl-2-oxobutanoate + Coenzyme A + Nicotinamide adenine dinucleotide => CO2 + Isobutyryl-CoA + Nicotinamide adenine dinucleotide - reduced in the cytosol. 2-oxoisovalerate dehydrogenase (acylating; 3-methyl-2-oxobutanoate) (EC 1.2.1.25), encoded by (AKG07_00305 or AKG07_12065) and (AKG07_00310 or AKG07_12065) and (AKG07_00305 or AKG07_12070) and (AKG07_00310 or AKG07_12070) and (AKG07_12060 or AKG07_00300) and (AKG07_13210 or AKG07_04475 or AKG07_06875).
- Flavin adenine dinucleotide oxidized + Isobutyryl-CoA => 2-Methylprop-2-enoyl-CoA + Flavin adenine dinucleotide reduced in the cytosol. acyl-CoA dehydrogenase (Isobutiryl-CoA), encoded by AKG07_03655.
- 2-Methylprop-2-enoyl-CoA + H2O + H+ <=> S 3 Hydroxyisobutyryl CoA C25H38N7O18P3S in the cytosol. Enoyl CoA hydratase  bacterial (EC 4.2.1.17), encoded by AKG07_10590.
- H2O + S 3 Hydroxyisobutyryl CoA C25H38N7O18P3S => 3-Hydroxy-2-methylpropanoate + Coenzyme A + 2 H+ in the cytosol. 3 hydroxyisobutyryl CoA hydrolase (EC 3.1.2.4), encoded by AKG07_11070.
- 3-Hydroxy-2-methylpropanoate + Nicotinamide adenine dinucleotide => H+ + S Methylmalonate semialdehyde + Nicotinamide adenine dinucleotide - reduced in the cytosol. 3 hydroxyacyl CoA dehydrogenase, encoded by AKG07_10595.
- Coenzyme A + S Methylmalonate semialdehyde + Nicotinamide adenine dinucleotide => CO2 + Nicotinamide adenine dinucleotide - reduced + Propanoyl-CoA in the cytosol. Methylmalonate semialdehyde dehydrogenase  acylating, encoded by AKG07_10605.